FWA, homeobox-leucine zipper protein HDG6 (Arabidopsis thaliana)
============================================================

Lipid-related gene in the LIPID MAPS Proteome Database (LMP010481). Gene ID 828658. UniProt Q9FVI6.

Synonyms: FLOWERING WAGENINGEN; FWA; HDG6; HOMEODOMAIN GLABROUS 6; M7J2.100; M7J2_100
Summary: Encodes a homeodomain-containing transcription factor that controls flowering. FWA is silenced in wild type plants and reverse of the imprinted silencing causes a late flowering phenotype. FWA gene contains two tandem repeats around the transcription start site that are necessary and sufficient for silencing via DNA methylation.
Similarity: Contains START domain.
Subcellular Location: Nucleus .
GO function: DNA binding (IEA); lipid binding (IEA)
GO component: nucleus (IEA)
Domains: Homeobox domain; Homeodomain-like; START_lipid-bd_dom